Causal activity model. Organism: Mus musculus.

1. activity of Slco2b1 [PMID 34205780]
   is causally upstream of or within xenobiotic transport [PMID 34205780] (transport of [11C]Erlotinib and [99mTc]Mebrofenin from the liver to the blood and excreted bile)

2. activity of Slco2b1 [PMID 34205780]
   is causally upstream of or within intercellular transport [PMID 34205780] (transport of [11C]Erlotinib and [99mTc]Mebrofenin from the liver to the blood and excreted bile)

Gene products: Slco2b1

Model: Slco2b1 mouse PMID:34205780